Lens development in camera-type eye enabled by kpna4 Drer
Organism: Danio rerio
Type: Gene Ontology causal activity model
Gene products: kpna4

Activities:
1. activity of kpna4 [mutant phenotype: PMID 33798680]
   is causally upstream of or within lens development in camera-type eye [mutant phenotype: PMID 33798680]